Compound: Chlorous acid
KEGG compound C01486
Also called: Chlorite

Properties:
- Formula: HClO2
- Exact mass: 67.9665
- Mol weight: 68.46

Reactions:
- Chloric acid + Reduced acceptor <=> Chlorous acid + Acceptor + H2O (R03575, EC 1.97.1.1)
- Cl- + Oxygen <=> Chlorous acid (R05721, EC 1.13.11.49)

Cross-references:
- CAS: 13898-47-0
- PubChem: 4656
- ChEBI: 29219
- J-GLOBAL: J441.130G
